# Crp regulon

Organism: Shewanella baltica OS155
Source: RegPrecise 3
Regulator type: Transcription factor
Regulation mode: repressor (activator)
Size: 291 genes in 153 operons
Method: comparative genomics reconstruction; positions are relative to the first gene's start codon

Regulated operons:
- yniC. Site: AAGTATGAATCAGGTCACACTC at -315 (score 3.9). Genes: yniC (Sbal_3906): 2-deoxyglucose-6-phosphate hydrolase YniC.
- fadI-fadJ. Site: AAGTTAGAATCAGATCACACTT at -136 (score 3.9). Genes: fadI (Sbal_2761): 3-ketoacyl-CoA thiolase (EC 2.3.1.16); fadJ (Sbal_2760): Enoyl-CoA hydratase (EC 4.2.1.17) / Delta(3)-cis-delta(2)-trans-enoyl-CoA isomerase (EC 5.3.3.8) / 3-hydroxyacyl-CoA dehydrogenase (EC 1.1.1.35) / 3-hydroxybutyryl-CoA epimerase (EC 5.1.2.3).
- icd. Site: AATCGTGATATTGCTCACTATT at -149 (score 4.7). Genes: icd (Sbal_1368): Isocitrate dehydrogenase [NAD] (EC 1.1.1.41).
- SO3552-SO3551-Sbal_1040. Site: CAGTGTGATCTTGTCAGCAAAA at -126 (score 3.8). Genes: SO3552 (Sbal_1038): Von Willebrand factor type A domain protein; SO3551 (Sbal_1039): RNA polymerase sigma-70 factor, ECF subfamily; Sbal_1040: hypothetical protein.
- SO3421. Site: AAACGAGATCTAGATCACATTT at -244 (score 5). Genes: SO3421 (Sbal_1222): b-type cytochrome, putative.
- hmgA. Sites: TTTTTAGATTGAGATAACGGAT at -144 (score 3.5); AATTGATAACAAGATCACACTA at -88 (score 4). Genes: hmgA (Sbal_2615): Homogentisate 1,2-dioxygenase (EC 1.13.11.5).
- SO2586-SO2585-SO2584. Site: ATCATTGACTTAGATCACATAA at -205 (score 4.3). Genes: SO2586 (Sbal_1859): inactive homolog of metal-dependent proteases, putative molecular chaperone; SO2585 (Sbal_1860): hypothetical protein; SO2584 (Sbal_1861): Tlr1621 protein.
- SO0439. Site: AAATGTGACCTAAAGCACATAC at -93 (score 4.8). Genes: SO0439 (Sbal_0417): hypothetical protein.
- SO1247. Site: AATAGTGATCTTTCTCAGCATC at -159 (score 3.8). Genes: SO1247 (Sbal_3204): hypothetical protein.
- bfd. Site: AAACGTGCGCCATGTAACAAAA at -113 (score 3.9). Genes: bfd (Sbal_0542): bacterioferritin-associated ferredoxin.
- SO0355-SO0354. Site: CTATTTGCGCGGGCTCACAAAA at -73 (score 3.8). Genes: SO0355 (Sbal_0351): long-chain-fatty-acid--CoA ligase (EC 6.2.1.3); SO0354 (Sbal_0350): inner membrane protein YrbG, predicted calcium/sodium:proton antiporter.
- cadC-SO0941. Site: TTGGGTTAGCAAGATCACATTA at -75 (score 4). Genes: cadC (Sbal_0833): transcriptional regulator-related protein; SO0941 (Sbal_0834): hypothetical protein.
- deoA-deoB-deoD-2. Site: AAGTGTGACCTAAATCTATTTG at -136 (score 3.7). Genes: deoA (Sbal_3226): thymidine phosphorylase (EC 2.4.2.4); deoB (Sbal_3225): phosphopentomutase (EC 5.4.2.7); deoD-2 (Sbal_3224): purine nucleoside phosphorylase (EC 2.4.2.1).
- napD-napA-napB. Site: AACTTTGATCCGGATCGACTAT at -150 (score 4). Genes: napD (Sbal_3510): periplasmic nitrate reductase component NapD; napA (Sbal_3511): periplasmic nitrate reductase precursor (EC 1.7.99.4); napB (Sbal_3512): nitrate reductase cytochrome c550-type subunit.
- SO1389. Site: TTGTGTGATTCTTAGCATAAAA at -180 (score 4.4). Genes: SO1389 (Sbal_3084): ROK family protein, in a cluster with chitinase.
- SO1388. Site: TTTTATGCTAAGAATCACACAA at -234 (score 4.2). Genes: SO1388 (Sbal_3085): Xaa-Pro aminopeptidase (EC 3.4.11.9).
- SO4019. Site: AATAGTGATACAAACCACACTT at -239 (score 4.5). Genes: SO4019 (Sbal_3742): DNA helicase.
- yceI-SO2891. Site: TTAGGTGATGTGGGTCACGTTT at -105 (score 4.7). Genes: yceI (Sbal_1772): hypothetical protein; SO2891 (Sbal_1773): type IIA topoisomerase, B subunit.
- petA-petB-petC-sspA-sspB. Sites: CACTATGATCTGCTTCTAATTT at -131 (score 3.7); TAATGAGCCCCGCTTCAAACTT at -102 (score 3.7). Genes: petA (Sbal_0562): ubiquinol-cytochrome C reductase iron-sulfur subunit (EC 1.10.2.2); petB (Sbal_0563): ubiquinol--cytochrome c reductase, cytochrome B subunit (EC 1.10.2.2); petC (Sbal_0564): ubiquinol cytochrome C oxidoreductase, cytochrome C1 subunit; sspA (Sbal_0565): stringent starvation protein A; sspB (Sbal_0566): stringent starvation protein B.
- Sbal_1436. Site: TTCCTTGACTTAGCTCACACTT at -138 (score 4.1). Genes: Sbal_1436: hypothetical protein.
- icd. Site: AAATGTGATCTGTGCCTAAATG at -212 (score 3.9). Genes: icd (Sbal_2475): isocitrate dehydrogenase [NADP] (EC 1.1.1.42); monomeric isocitrate dehydrogenase [NADP] (EC 1.1.1.42).
- SO0141-SO0141. Site: TTTCGTGACCTAGATTAGATAT at -160 (score 4.2). Genes: SO0141 (Sbal_4220): sensory box/GGDEF family protein; SO0141 (Sbal_4221): sensory box/GGDEF family protein.
- ycbW. Site: TTATGTTATTAATGCCACAAAA at -2 (score 4.2). Genes: ycbW (Sbal_2438): probable membrane protein YcbW.
- tsx. Site: AGTCGCGACTTTGTTCACAATT at -145 (score 4.2). Genes: tsx (Sbal_3228): nucleoside-specific channel-forming protein, Tsx.
- resA-SO2101-Sbal_1892-apbE-SO2104-SO2105. Sites: ATTCTTGATGTATATCAAGAAT at -301 (score 4.3); TAACATGACGTAGATCTAATTT at -241 (score 4). Genes: resA (Sbal_1890): C-type cytochrome biogenesis protein ResA (thioredoxin); SO2101 (Sbal_1891): lipoprotein, putative; Sbal_1892: hypothetical protein; apbE (Sbal_1893): thiamin biosynthesis lipoprotein ApbE; SO2104 (Sbal_1894): DNA-binding response regulator for Quinone-reactive Ni/Fe-hydrogenase; SO2105 (Sbal_1895): Signal transduction histidine kinase for Quinone-reactive Ni/Fe-hydrogenase ## FIG-predicted.
- swp_3747. Site: AAATGTGATTAAGTTCACAATT at -78 (score 5.5). Genes: swp_3747 (Sbal_1230): hypothetical protein.
- Sbal_4131-SO4505-SO4506-SO4507-SO4508-SO4509-fdhB-1-SO4511. Site: TTTGATGATCTAGTTCAAACTA at -136 (score 4.2). Genes: Sbal_4131: hypothetical protein; SO4505 (Sbal_4132): hypothetical protein probably related to Formate dehydrogenase function; SO4506 (Sbal_4133): iron-sulfur cluster-binding protein; SO4507 (Sbal_4134): putative formate dehydrogenase-specific chaperone; SO4508 (Sbal_4135): formate dehydrogenase subunit or accessory protein; SO4509 (Sbal_4136): formate dehydrogenase-O, major subunit (EC 1.2.1.2); fdhB-1 (Sbal_4137): formate dehydrogenase-O, iron-sulfur subunit (EC 1.2.1.2); putative formate dehydrogenase iron-sulfur subunit (EC 1.2.1.2); SO4511 (Sbal_4138): formate dehydrogenase -O, gamma subunit (EC 1.2.1.2).
- sfcA. Site: TTACGTGACTTACAGCACGTAT at -55 (score 4.4). Genes: sfcA (Sbal_0676): NAD-dependent malic enzyme (EC 1.1.1.38).
- SO3987. Site: TAAAGCGATATATGTAACAAAC at -277 (score 3.7). Genes: SO3987 (Sbal_0787): hypothetical protein.
- yhgI. Site: AATCGTGATCGCTATGGCAAAA at -129 (score 4). Genes: yhgI (Sbal_0142): NfuA Fe-S protein maturation.
- SO3776. Site: GAGTGCGAGCTAGCTCAAATTT at -146 (score 3.8). Genes: SO3776 (Sbal_3459): hypothetical protein.
- rplY. Site: CAGTGTGATCTAGATCGCGTGT at -247 (score 4). Genes: rplY (Sbal_1901): LSU ribosomal protein L25p.
- SO4232-glpK. Site: AATGGTGATATTGGTCACTAAA at -207 (score 4.3). Genes: SO4232 (Sbal_0390): long-chain fatty acid transport protein; glpK (Sbal_0391): glycerol kinase (EC 2.7.1.30).
- SO3774. Site: TATAGTGTTGTCCGTCACATTT at -128 (score 4.4). Genes: SO3774 (Sbal_3458): proline dehydrogenase (EC 1.5.99.8) (Proline oxidase) / delta-1-pyrroline-5-carboxylate dehydrogenase (EC 1.5.1.12).
- serA-SO0861. Site: TTATGCGATATTGTTCTTAATT at -142 (score 4.1). Genes: serA (Sbal_3502): D-3-phosphoglycerate dehydrogenase (EC 1.1.1.95); SO0861 (Sbal_3503): folate-dependent protein for Fe/S cluster synthesis/repair in oxidative stress.
- miaE. Site: CTGTGTGATCAGGATCTCAGTT at -149 (score 4.3). Genes: miaE (Sbal_1598): tRNA-(ms[2]io[6]A)-hydroxylase (EC 1.-.-.-).
- nrfA. Sites: AAATGTGAACAACAACACCTTT at -149 (score 4.4); CATTTTGATCTAGCGCAAACTT at -126 (score 4.1). Genes: nrfA (Sbal_0794): cytochrome c552 precursor (EC 1.7.2.2).
- Sbal_3331-SO3681-Shewana3_3248. Site: ATTTTTGAGCAATATCACGGCT at -76 (score 3.7). Genes: Sbal_3331: hypothetical protein; SO3681 (Sbal_3330): universal stress protein family; Shewana3_3248 (Sbal_3329): UspA domain-containing protein.
- SO2111. Site: ACACGCGATCTAGATCACACTG at -78 (score 4). Genes: SO2111 (Sbal_1900): hypothetical protein.
- nadC. Site: AAGTGTGATCTATGCCCTAAAT at -57 (score 3.8). Genes: nadC (Sbal_0427): di-and tricarboxylate transporter.
- gloA. Site: TTTTGTGAGCGACAGCCAATTT at -196 (score 4). Genes: gloA (Sbal_2269): lactoylglutathione lyase (EC 4.4.1.5).
- gloA. Site: TTTTGTGAGCGACAGCCAATTT at -196 (score 4). Genes: gloA (Sbal_4555): lactoylglutathione lyase (EC 4.4.1.5).
- SO3683-SO3684. Site: AGCCGTGATATTGCTCAAAAAT at -189 (score 4.2). Genes: SO3683 (Sbal_3332): aldehyde dehydrogenase (EC 1.2.1.3); probable coniferyl aldehyde dehydrogenase (EC 1.2.1.68); SO3684 (Sbal_3333): transcriptional regulator, TetR family.
- moaA-moaC-moaD-moaE-modA-modB-modC. Site: TTAGGTGAGGACTGTCACAGAT at -187 (score 4). Genes: moaA (Sbal_0284): molybdenum cofactor biosynthesis protein MoaA; moaC (Sbal_0285): molybdenum cofactor biosynthesis protein MoaC; moaD (Sbal_0286): molybdenum cofactor biosynthesis protein MoaD; moaE (Sbal_0287): molybdenum cofactor biosynthesis protein MoaE; modA (Sbal_0288): molybdenum ABC transporter, substrate-binding protein (TC 3.A.1.8.1); modB (Sbal_0289): molybdenum transport system permease protein ModB (TC 3.A.1.8.1); modC (Sbal_0290): molybdenum transport ATP-binding protein ModC (TC 3.A.1.8.1).
- SO1821. Site: TTTTGTGATGTTAATCGACATA at -143 (score 4.5). Genes: SO1821 (Sbal_1631): outer membrane porin, putative.
- ygbA. Site: TTTTGTGCGCACCTTCATAAAT at -96 (score 4.1). Genes: ygbA (Sbal_4067): nitrosative stress induced protein.
- SO3120. Site: AAACGCGATCTTTATCACTATT at -202 (score 4.3). Genes: SO3120 (Sbal_2793): oxidoreductase, Gfo/Idh/MocA family.
- SO4138. Site: ATGTGTGAAGCGTATCATGTAA at -97 (score 4.3). Genes: SO4138 (Sbal_3855): hypothetical protein.
- Sbal_2792. Site: AATAGTGATAAAGATCGCGTTT at -171 (score 4.5). Genes: Sbal_2792: hypothetical protein.
- ccmA-ccmB-ccmC-ccmD-ccmE. Site: TTTTGTGATTAGAATCTCAACA at -212 (score 4.4). Genes: ccmA (Sbal_0228): ABC transporter involved in cytochrome c biogenesis, ATPase component CcmA; ccmB (Sbal_0227): ABC transporter involved in cytochrome c biogenesis, CcmB subunit; ccmC (Sbal_0226): cytochrome c-type biogenesis protein CcmC, putative heme lyase for CcmE; ccmD (Sbal_0225): cytochrome c-type biogenesis protein CcmD, interacts with CcmCE; ccmE (Sbal_0224): cytochrome c-type biogenesis protein CcmE, heme chaperone.
- scyA. Sites: CAATATGATGTGGTTCCAATAA at -228 (score 3.9); TGTTGAGATTCTAATCACAAAA at -128 (score 4.5). Genes: scyA (Sbal_0229): cytochrome c-type protein.
- argR. Site: ATGTGTGACATGGATCTAATTT at -270 (score 4.5). Genes: argR (Sbal_0608): arginine pathway regulatory protein ArgR, repressor of arg regulon.
- prlC. Site: AAATGCGAACGAGTTCACTTTT at -136 (score 4.3). Genes: prlC (Sbal_0124): Oligopeptidase A (EC 3.4.24.70).
- SO2858-SO2857-SO2856-SO2855-Sbal_2635. Site: AGTCGTGATTGTGCTCACACCA at -75 (score 4.2). Genes: SO2858 (Sbal_2639): hypothetical protein; SO2857 (Sbal_2638): sodium solute symporter family protein; SO2856 (Sbal_2637): predicted signal-transduction protein containing cAMP-binding and CBS domains; SO2855 (Sbal_2636): DNA polymerase III epsilon subunit (EC 2.7.7.7); Sbal_2635: hypothetical protein.
- acnB. Site: GAGTGTGACCTGATTCATACTT at -66 (score 4.1). Genes: acnB (Sbal_3905): aconitate hydratase 2 (EC 4.2.1.3) @ 2-methylisocitrate dehydratase (EC 4.2.1.99).
- Sputcn32_0539-SO4139. Site: TTACATGATACGCTTCACACAT at -95 (score 4.5). Genes: Sputcn32_0539 (Sbal_3856): mechanosensitive ion channel; SO4139 (Sbal_3857): tetratricopeptide repeat family protein.
- hemG-SO3719. Site: TTTTGTGAGACAGTTAAAACTA at -316 (score 4.4). Genes: hemG (Sbal_3400): protoporphyrinogen IX oxidase, oxygen-independent, HemG (EC 1.3.-.-); SO3719 (Sbal_3399): hypothetical protein.
- cydA-cydB. Site: TAGTGTGACTCGCGTCTCAATA at -207 (score 4.4). Genes: cydA (Sbal_2979): cytochrome d ubiquinol oxidase, subunit I, CydA; cydB (Sbal_2978): cytochrome d ubiquinol oxidase, subunit II, CydB.
- udp. Sites: GATTAGGATCTGGTTCACACTT at -229 (score 3.8); TTCTGTGATCAAGTTAACCTTC at -92 (score 4.1). Genes: udp (Sbal_3852): Uridine phosphorylase (EC 2.4.2.3).
- narQ-narP. Sites: AAGTTTGCGCTAGATCAAAATG at -121 (score 3.7); AAAGGTGTTGTTGTTCACATTT at -98 (score 4.5). Genes: narQ (Sbal_0793): Nitrate/nitrite sensor protein (EC 2.7.3.-); narP (Sbal_0792): Nitrate/nitrite response regulator protein.
- ilvC. Site: TATAGTGATTTCAATCACAACC at -85 (score 4.3). Genes: ilvC (Sbal_4032): Ketol-acid reductoisomerase (EC 1.1.1.86).
- SO0544-SO0544.1. Site: TTTTGTGATTGAGAGCACAACA at -145 (score 4.7). Genes: SO0544 (Sbal_0502): sensory box histidine kinase; SO0544.1 (Sbal_0503): response regulator receiver protein.
- Sbal_0123. Site: AAAAGTGAACTCGTTCGCATTT at -154 (score 4.6). Genes: Sbal_0123: hypothetical protein.
- SO2806. Site: ATCTGTGAATTAAGTCACACAG at -94 (score 4.2). Genes: SO2806 (Sbal_1679): hypothetical protein.
- SO0543. Sites: TGTTGTGCTCTCAATCACAAAA at -201 (score 4.8); AATTTTACCCTGATTCACAAAA at -88 (score 3.9). Genes: SO0543 (Sbal_0501): hypothetical protein.
- SO1539. Site: AATAGTGAGCAATATCACGATT at -128 (score 4.5). Genes: SO1539 (Sbal_1369): Probable acylaminoacyl-peptidase (EC 3.4.19.1).
- sel1. Site: TTTAGTGATTTAAGTCAACTAA at -278 (score 4.4). Genes: sel1 (Sbal_0579): Sel1 domain protein repeat-containing protein precursor.
- cytcB. Site: AAATATTACTCCGATCACATTA at -95 (score 4.3). Genes: cytcB (Sbal_0051): diheme cytochrome c4.
- Swoo_2741. Site: AAATGTGATATTGGTCTTAAAT at -183 (score 4.6). Genes: Swoo_2741 (Sbal_1738): Alkyl hydroperoxide reductase subunit C-like protein.
- putP. Site: AGGTTAGATTTTAATCACACTT at -102 (score 3.8). Genes: putP (Sbal_2770): proline/sodium symporter PutP (TC 2.A.21.2.1) @ propionate/sodium symporter.
- SO2535. Site: TTTGTTGATTGCGATCACAATT at -193 (score 4.4). Genes: SO2535 (Sbal_2305): Predicted glutamine amidotransferase.
- engB. Site: TAATGTGATCGGAGTAATATTT at -95 (score 4.6). Genes: engB (Sbal_0052): GTP-binding protein EngB.
- feoA-feoB. Site: AAGCGTGATGTTGATCACGTTT at -276 (score 5). Genes: feoA (Sbal_1594): Ferrous iron transport protein A; feoB (Sbal_1595): Ferrous iron transport protein B.
- cytcB. Site: AAATATTACTCCGATCACATTA at -95 (score 4.3). Genes: cytcB (Sbal_0051): Cytochrome c4.
- Sbal_2136. Sites: TGCTGTGAGCTTTCTCTTAAAT at -169 (score 3.7); ATATGTTATCCGAATCACTAAA at -89 (score 4.5). Genes: Sbal_2136: putative OMR family iron-siderophore receptor precursor.
- fumB. Site: AAATGTGATGTAGCCCAAAAAG at -103 (score 4.6). Genes: fumB (Sbal_1918): Fumarate hydratase class I, aerobic (EC 4.2.1.2).
- phk. Sites: TCATGTGATCAAGCTCGCGTTT at -235 (score 4.4); AATTTGGATGTAGGGCACATTT at -96 (score 4.1). Genes: phk (Sbal_1046): Xylulose-5-phosphate phosphoketolase (EC 4.1.2.9).
- rpsT. Site: TTAGGTGATACATCTCAAAAAA at -225 (score 4.5). Genes: rpsT (Sbal_1051): SSU ribosomal protein S20p.
- SO2757. Site: ATTTAAGACCAATATCACATTT at -227 (score 4.2). Genes: SO2757 (Sbal_1737): Histidine permease YuiF.
- Sbal_4271. Site: AACTGTGATGCAGATCACTTAC at -57 (score 4.6). Genes: Sbal_4271: membrane protein, HPP family.
- etfD. Site: ATCTGTGACAGTCCTCACCTAA at -170 (score 4.4). Genes: etfD (Sbal_0283): Electron transfer flavoprotein-ubiquinone oxidoreductase (EC 1.5.5.1).
- SO0919. Sites: TTTTGTGATCTAGATCCAATCC at -280 (score 4.1); ATCAGCGATCTAGATCTCAATA at -139 (score 4). Genes: SO0919 (Sbal_0765): Serine transporter, putative.
- hemC-hemD-hemX-hemY. Site: AAATGTGAAGTCCGTCACACTT at -132 (score 4.9). Genes: hemC (Sbal_4000): Porphobilinogen deaminase (EC 2.5.1.61); hemD (Sbal_4001): Uroporphyrinogen-III synthase (EC 4.2.1.75); hemX (Sbal_4002): Homolog of E. coli HemX protein; hemY (Sbal_4003): HemY domain-containing protein.
- SO4240. Site: ATAAGTGATCGATTCCACAGAA at -176 (score 4.3). Genes: SO4240 (Sbal_0385): tetratricopeptide domain protein precursor.
- nqrA-2-nqrB-2-nqrC-2-nqrD-1-nqrE-2-nqrF-2. Site: CAGCGTGATTGCGATCGCATTT at -128 (score 4.3). Genes: nqrA-2 (Sbal_0924): Na(+)-translocating NADH-quinone reductase subunit A (EC 1.6.5.-); nqrB-2 (Sbal_0925): Na(+)-translocating NADH-quinone reductase subunit B (EC 1.6.5.-); nqrC-2 (Sbal_0926): Na(+)-translocating NADH-quinone reductase subunit C (EC 1.6.5.-); nqrD-1 (Sbal_0927): Na(+)-translocating NADH-quinone reductase subunit D (EC 1.6.5.-); nqrE-2 (Sbal_0928): Na(+)-translocating NADH-quinone reductase subunit E (EC 1.6.5.-); nqrF-2 (Sbal_0929): Na(+)-translocating NADH-quinone reductase subunit F (EC 1.6.5.-).
- SO3890. Site: CTCTGTGATCTTGGTCGTATTC at -196 (score 3.7). Genes: SO3890 (Sbal_3564): methyl-accepting chemotaxis protein.
- fdrC-frdA-frdB. Site: TCAATTGATCTGGCTCACGTTT at -105 (score 4.1). Genes: fdrC (Sbal_3936): fumarate reductase cytochrome b subunit; frdA (Sbal_3935): succinate dehydrogenase flavoprotein subunit (EC 1.3.99.1); frdB (Sbal_3934): succinate dehydrogenase iron-sulfur protein (EC 1.3.99.1).
- mviN-ribF-ileS-lspA-fkbP-2-lytB-pilV-pilW-pilX-pilY1-pilE. Site: TTTTTTGAGATGTATCACCTAA at -49 (score 4.6). Genes: mviN (Sbal_1052): proposed peptidoglycan lipid II flippase MurJ; ribF (Sbal_1053): riboflavin kinase (EC 2.7.1.26) / FMN adenylyltransferase (EC 2.7.7.2); ileS (Sbal_1054): isoleucyl-tRNA synthetase (EC 6.1.1.5); lspA (Sbal_1055): lipoprotein signal peptidase (EC 3.4.23.36); fkbP-2 (Sbal_1056): FKBP-type peptidyl-prolyl cis-trans isomerase slpA (EC 5.2.1.8); lytB (Sbal_1057): 4-hydroxy-3-methylbut-2-enyl diphosphate reductase (EC 1.17.1.2); pilV (Sbal_1058): type IV fimbrial biogenesis protein PilV; pilW (Sbal_1059): type IV fimbrial biogenesis protein PilW; pilX (Sbal_1060): type IV fimbrial biogenesis protein PilX; pilY1 (Sbal_1061): type IV fimbrial biogenesis protein PilY1; pilE (Sbal_1062): type IV pilus biogenesis protein PilE.
- SO0584. Site: TTTTGTTACATGGCGCACGTTT at -170 (score 4.2). Genes: SO0584 (Sbal_0543): methyl-accepting chemotaxis protein.
- SO4519. Site: TTTTGTTAAGCAGATCATGTTT at -228 (score 4.1). Genes: SO4519 (Sbal_0220): sodium-dependent transporter.
- fadD1. Site: TTATGTGATGATGATCAAAATT at -156 (score 5.1). Genes: fadD1 (Sbal_1864): Long-chain-fatty-acid--CoA ligase (EC 6.2.1.3).
- cydD-cydC-cyaB. Site: TTTTGTGAGTCTGCTAGCAAAA at -170 (score 4.3). Genes: cydD (Sbal_3463): Transport ATP-binding protein CydD; cydC (Sbal_3462): Transport ATP-binding protein CydC; cyaB (Sbal_3461): adenylate cyclase CyaB, putative.
- Sbal_2044. Site: AAGCGTGATCTGTGTCACATTT at -317 (score 5.1). Genes: Sbal_2044: TonB-dependent receptor.
- Sbal_0179-menD-SO4574-menC-SO4576. Sites: CAAATTTATCTTTATCACATTT at -173 (score 4); AGTTGAGATATGTTTCACATTA at -89 (score 4.7). Genes: Sbal_0179: transcriptional regulator, LysR family; menD (Sbal_0178): 2-succinyl-5-enolpyruvyl-6-hydroxy-3-cyclohexene-1-carboxylic-acid synthase (EC 2.2.1.9); SO4574 (Sbal_0177): 2-succinyl-6-hydroxy-2,4-cyclohexadiene-1-carboxylate synthase (EC 4.2.99.20); menC (Sbal_0176): O-succinylbenzoate-CoA synthase (EC 4.2.1.-); SO4576 (Sbal_0175): O-succinylbenzoic acid--CoA ligase (EC 6.2.1.26).
- Sbal_3098. Site: AATAATGATTTAATTCAAACTA at -154 (score 4.2). Genes: Sbal_3098: 83 kDa decaheme outer membrane cytochrome c.
- SO1326. Sites: AATAGTGATTTTTATTGCAAAC at -293 (score 3.9); TGATGTGAGCAATATCTCAATG at -225 (score 4.2); TAATTTGAGGATGCGCACATTT at -193 (score 4.3). Genes: SO1326 (Sbal_1179): COG1242: Predicted Fe-S oxidoreductase.
- SO0572. Site: TATTTTGACTCAAGTCAAAAAA at -102 (score 4.3). Genes: SO0572 (Sbal_0533): enoyl-CoA hydratase (EC 4.2.1.17).
- SO4520. Site: AAACATGATCTGCTTAACAAAA at -172 (score 4.4). Genes: SO4520 (Sbal_0219): Oxygen-independent coproporphyrinogen III oxidase, putative.
- astC-astA-astD-SO0620. Site: AACTGGTATTTTGATCACATTT at -142 (score 4.1). Genes: astC (Sbal_0571): Acetylornithine aminotransferase (EC 2.6.1.11) / N-succinyl-L,L-diaminopimelate aminotransferase (EC 2.6.1.17) / Succinylornithine transaminase (EC 2.6.1.81); astA (Sbal_0572): Arginine N-succinyltransferase (EC 2.3.1.109); astD (Sbal_0573): Succinylglutamic semialdehyde dehydrogenase (EC 1.2.1.71); SO0620 (Sbal_0574): FIG008480: hypothetical protein.
- SO4606-SO4607-coxG-SO4609. Site: ATAAGTGATCTTGATCAATATT at -317 (score 4.4). Genes: SO4606 (Sbal_0154): cytochrome c oxidase polypeptide II (EC 1.9.3.1); SO4607 (Sbal_0153): cytochrome c oxidase polypeptide I (EC 1.9.3.1); coxG (Sbal_0152): cytochrome oxidase biogenesis protein Cox11-CtaG, copper delivery to Cox1; SO4609 (Sbal_0151): cytochrome c oxidase polypeptide III (EC 1.9.3.1).
- lpdA. Site: TATTGTGATCAGTATCAAACAC at -111 (score 4.7). Genes: lpdA (Sbal_3911): Dihydrolipoamide dehydrogenase (EC 1.8.1.4).
- hcp-hcr. Site: TAAGGTGATCGTTCTCTAATAT at -124 (score 4.1). Genes: hcp (Sbal_1216): Hydroxylamine reductase (EC 1.7.-.-); hcr (Sbal_1217): Flavodoxin reductases (ferredoxin-NADPH reductases) family 1.
- SO4131. Sites: TTATGTGATTTTGACAACAACA at -198 (score 4.2); AAATGTAAATTTTTGCATATAT at -157 (score 3.8). Genes: SO4131 (Sbal_3851): nucleoside-binding outer membrane protein.
- hutC-hutU-hutH. Site: TTATGTGAGCTAGCTTGTATTT at -177 (score 4.1). Genes: hutC (Sbal_4253): histidine utilization repressor; hutU (Sbal_4252): urocanate hydratase (EC 4.2.1.49); hutH (Sbal_4251): histidine ammonia-lyase (EC 4.3.1.3).
- hyaA-hyaB-hydC-hyaD-hyaE-hyaF. Sites: TTAAGTGACCGATTTCATCCAA at -229 (score 3.9); AAATTAGATCTACGTCATGTTA at -167 (score 3.7); ATTCTTGATATACATCAAGAAT at -107 (score 4.2). Genes: hyaA (Sbal_1889): Quinone-reactive Ni/Fe-hydrogenase small chain precursor (EC 1.12.5.1); hyaB (Sbal_1888): Quinone-reactive Ni/Fe-hydrogenase large chain (EC 1.12.5.1); hydC (Sbal_1887): Ni,Fe-hydrogenase I cytochrome b subunit; hyaD (Sbal_1886): Hydrogenase maturation protease (EC 3.4.24.-); hyaE (Sbal_1885): NiFe hydrogenase assembly chaperone, HyaE; hyaF (Sbal_1884): NiFe hydrogenase assembly protein, HypF.
- purH-purD. Site: TATTGTGAAATCACGCAGAAAA at -195 (score 4). Genes: purH (Sbal_0420): IMP cyclohydrolase (EC 3.5.4.10) / Phosphoribosylaminoimidazolecarboxamide formyltransferase (EC 2.1.2.3); purD (Sbal_0419): Phosphoribosylamine--glycine ligase (EC 6.3.4.13).
- Sbal_0180-nrfB-nrfC-nrfD-2. Site: AAATGTGATCGTGTTCAAAAAA at -97 (score 5.2). Genes: Sbal_0180: hypothetical protein; nrfB (Sbal_0181): Cytochrome c-type protein NrfB precursor; nrfC (Sbal_0182): 4Fe-4S ferredoxin iron-sulfur binding domain-containing protein; nrfD-2 (Sbal_0183): nitrite reductase, quinol dehydrogenase component, NrfD.
- SO4503-SO4502. Site: TAGTTTGAACTAGATCATCAAA at -187 (score 4). Genes: SO4503 (Sbal_4130): formate dehydrogenase chain D (EC 1.2.1.2); SO4502 (Sbal_4129): conserved domain protein.
- hmgR. Site: TAGTGTGATCTTGTTATCAATT at -148 (score 4.7). Genes: hmgR (Sbal_2614): Tyrosine degradation transcriptional regulator, LysR family.
- ompW. Site: TTTCGTGATTCAGCTCCCATGT at -158 (score 4). Genes: ompW (Sbal_1490): outer membrane protein W precursor.
- fadB-fadA. Site: CTCTGTGCAGTGTATCACAAAG at -210 (score 3.7). Genes: fadB (Sbal_0021): enoyl-CoA hydratase (EC 4.2.1.17) / delta(3)-cis-delta(2)-trans-enoyl-CoA isomerase (EC 5.3.3.8) / 3-hydroxyacyl-CoA dehydrogenase (EC 1.1.1.35) / 3-hydroxybutyryl-CoA epimerase (EC 5.1.2.3); fadA (Sbal_0020): 3-ketoacyl-CoA thiolase (EC 2.3.1.16) @ acetyl-CoA acetyltransferase (EC 2.3.1.9).
- ccoN-ccoO-ccoQ-ccoP. Site: TTTTTTGATATTGCTCAAGTAT at -173 (score 4.5). Genes: ccoN (Sbal_2201): Cbb3-type cytochrome c oxidase, subunit I, CcoN; ccoO (Sbal_2202): Cbb3-type cytochrome c oxidase, subunit II, CcoO; ccoQ (Sbal_2203): Cbb3-type cytochrome c oxidase, subunit IV, CcoQ; ccoP (Sbal_2204): Cbb3-type cytochrome c oxidase, subunit III, CcoP.
- ccoN-ccoO-ccoQ-ccoP. Site: TTTTTTGATATTGCTCAAGTAT at -173 (score 4.5). Genes: ccoN (Sbal_4487): Cbb3-type cytochrome c oxidase, subunit I, CcoN; ccoO (Sbal_4488): Cbb3-type cytochrome c oxidase, subunit II, CcoO; ccoQ (Sbal_4489): Cbb3-type cytochrome c oxidase, subunit IV, CcoQ; ccoP (Sbal_4490): Cbb3-type cytochrome c oxidase, subunit III, CcoP.
- fahA-maiA. Site: AAATGTGATTTTGGTCACGCTA at -235 (score 5). Genes: fahA (Sbal_1487): Fumarylacetoacetate hydrolase family protein; maiA (Sbal_1488): Maleylacetoacetate isomerase (EC 5.2.1.2).
- SO3553-purE-purK-SO3556. Sites: TGATATGAAATTGTTCGCAGTT at -139 (score 3.8); TTTCGTTATATACTTAACAGAA at -95 (score 4.1). Genes: SO3553 (Sbal_1037): putative sulfate permease; purE (Sbal_1036): phosphoribosylaminoimidazole carboxylase catalytic subunit (EC 4.1.1.21); purK (Sbal_1035): phosphoribosylaminoimidazole carboxylase ATPase subunit (EC 4.1.1.21); SO3556 (Sbal_1034): cyclic nucleotide phosphodiesterase, putative.
- frdC1-fdrC2-frdA-frdB. Sites: TTTTGTGATCTTCTTCTAAGAG at -145 (score 4.3); TCAATTGATCTGGCTCACGTTT at -105 (score 4.1). Genes: frdC1 (Sbal_3937): Fumarate reductase cytochrome b subunit; fdrC2 (Sbal_3936): Fumarate reductase cytochrome b subunit; frdA (Sbal_3935): Succinate dehydrogenase flavoprotein subunit (EC 1.3.99.1); frdB (Sbal_3934): Succinate dehydrogenase iron-sulfur protein (EC 1.3.99.1).
- Sbal_2577. Site: TTTTGTGATCTAAATCACTGTA at -65 (score 5). Genes: Sbal_2577: hypothetical protein.
- yfiA-2. Site: AAATGTGATCTAGATCTCGTTT at -77 (score 5.2). Genes: yfiA-2 (Sbal_1221): Ribosome hibernation protein YfiA.
- SO1787. Site: AACTGAGATCCTGATCACACAG at -156 (score 4.2). Genes: SO1787 (Sbal_1597): probable membrane protein YPO2362.
- SO3967. Site: TTGGGTGATCTGCACCACAATC at -136 (score 4). Genes: SO3967 (Sbal_3674): Molybdenum-binding periplasmic protein.
- mtrD-mtrE-mtrF-omcA. Sites: TTATGTGACAAAAATACCAATG at -304 (score 3.8); AAACGTGATCAACATCACGCTT at -181 (score 4.8). Genes: mtrD (Sbal_1593): periplasmic decaheme cytochrome c, MtrD; mtrE (Sbal_1592): outer membrane protein, MtrE; mtrF (Sbal_1591): surface localized decaheme cytochrome c lipoprotein, MtrF; omcA (Sbal_1590): surface localized decaheme cytochrome c lipoprotein, OmcA.
- mtrF. Site: AATTGTGATGCTCATCATGGCT at -202 (score 4.1). Genes: mtrF (Sbal_1478): decaheme cytochrome c MtrF.
- SO3541. Site: AAACGCGAGCTTGATCACATGA at -220 (score 3.9). Genes: SO3541 (Sbal_1047): sodium:alanine symporter family protein.
- hemB-1. Site: TTATGTGATCTAAGTCAATGAT at -168 (score 4.4). Genes: hemB-1 (Sbal_1858): porphobilinogen synthase (EC 4.2.1.24).
- kefA. Site: TTACATGATACGCTTCACACAT at -95 (score 4.5). Genes: kefA (Sbal_3856): mechanosensitive ion channel.
- chaA. Site: TACAGCGATCTAGCTCAAATAT at -104 (score 4.2). Genes: chaA (Sbal_3384): calcium/proton antiporter.
- omp35. Site: AAATGCGTTAAACCACACAAAA at -67 (score 3.6). Genes: omp35 (Sbal_3570): outer membrane porin.
- crp. Site: TTAGTTGACTTAAATCACTAAA at -174 (score 3.7). Genes: crp (Sbal_0578): Cyclic AMP receptor protein Crp.
- Sbal_3847. Site: TTAATTGACCTAGATCAAACTT at -90 (score 4.3). Genes: Sbal_3847: hypothetical protein.
- Spea_3089. Site: TTATGTGAAGCAGATCGCCATT at -213 (score 4.6). Genes: Spea_3089 (Sbal_0942): hypothetical protein.
- ydhD. Site: ATTTGTGATGTGAATCATTGTT at -156 (score 4.5). Genes: ydhD (Sbal_1783): Probable monothiol glutaredoxin ydhD.
- cyaC. Site: TAGATTGATCCAGATCACAAAT at -101 (score 4.7). Genes: cyaC (Sbal_1182): Adenylate cyclase (EC 4.6.1.1).
- mtrC-mtrA-mtrB. Site: TAGAAAGATCCAAGTCACACAT at -190 (score 3.5). Genes: mtrC (Sbal_1589): surface localized decaheme cytochrome c lipoprotein, MtrC; mtrA (Sbal_1588): periplasmic decaheme cytochrome c, MtrA; mtrB (Sbal_1587): outer membrane protein, MtrB.
- SO3895. Site: AAGTGTGATCTGGATCAAGTTT at -321 (score 5). Genes: SO3895 (Sbal_3568): HesA/MoeB/ThiF family protein related to EC-YgdL.
- Sbal_1230-SO3412-SO3411. Site: AAATGTGATTAAGTTCACAATT at -78 (score 5.5). Genes: Sbal_1230: hypothetical protein; SO3412 (Sbal_1231): extracellular solute-binding proteins, family 3 protein; SO3411 (Sbal_1232): tricorn protease homolog (EC 3.4.21.-).
- SO4134. Sites: AAGTGTGAACCAGATCCTAATC at -206 (score 3.8); AAGAGTGATCTAAGTCACATTT at -92 (score 5). Genes: SO4134 (Sbal_3853): Protein of unknown function DUF465.
- sdhC-SO1927.1-sdhA-sdhB-sucA-sucB-sucC-sucD. Site: TGCCGTGATTCACATCCCAGTT at -66 (score 3.8). Genes: sdhC (Sbal_2519): Succinate dehydrogenase cytochrome b-556 subunit; SO1927.1 (Sbal_2518): Succinate dehydrogenase hydrophobic membrane anchor protein; sdhA (Sbal_2517): succinate dehydrogenase flavoprotein subunit (EC 1.3.99.1); sdhB (Sbal_2516): succinate dehydrogenase iron-sulfur protein (EC 1.3.99.1); sucA (Sbal_2515): 2-oxoglutarate dehydrogenase E1 component (EC 1.2.4.2); sucB (Sbal_2514): dihydrolipoamide succinyltransferase component (E2) of 2-oxoglutarate dehydrogenase complex (EC 2.3.1.61); sucC (Sbal_2513): succinyl-CoA ligase [ADP-forming] beta chain (EC 6.2.1.5); sucD (Sbal_2512): succinyl-CoA ligase [ADP-forming] alpha chain (EC 6.2.1.5).
- SO2753. Site: AAAGGTGATCTATATCACTTAA at -233 (score 4.7). Genes: SO2753 (Sbal_1741): prolyl endopeptidase (EC 3.4.21.26).
- ampG. Site: TTTTGTGATCTCTTTTACTCAA at -218 (score 4.4). Genes: ampG (Sbal_0711): AmpG permease.
- cctA. Site: TTACATGATGCAGCGCACATTT at -184 (score 4.4). Genes: cctA (Sbal_1793): cytochrome c3.
- lldP-dldD. Sites: CTAAGTGATCACTGTCACAGAT at -263 (score 4.2); CAAGATGATCTAGATCATATTA at -181 (score 4). Genes: lldP (Sbal_1354): L-lactate permease; dldD (Sbal_1353): D-lactate dehydrogenase, Fe-S protein, FAD/FMN-containing.
- cdd. Sites: ATTCGTGAATAGACTCACTCTA at -157 (score 3.8); AAACGCGAGCTAACTCGCATTT at -82 (score 4.2). Genes: cdd (Sbal_1694): cytidine deaminase (EC 3.5.4.5).
- SO4018. Site: AAGTGTGGTTTGTATCACTATT at -159 (score 4.2). Genes: SO4018 (Sbal_3741): hypothetical protein.
- pepQ-SO0023-trkH-1-hemG. Site: CTTTGTGATACACTGCACAGAG at -302 (score 4.2). Genes: pepQ (Sbal_0022): Xaa-Pro dipeptidase PepQ (EC 3.4.13.9); SO0023 (Sbal_0023): FIG000605: protein co-occurring with transport systems (COG1739); trkH-1 (Sbal_0024): potassium uptake protein TrkH; hemG (Sbal_0025): protoporphyrinogen IX oxidase, oxygen-independent, HemG (EC 1.3.-.-).
- sodB. Site: AACAATGATTCACATCACAAAT at -90 (score 4.3). Genes: sodB (Sbal_1782): superoxide dismutase [Fe] (EC 1.15.1.1).
- fadE2. Site: AATTGTGATCGCAATCAACAAA at -72 (score 4.8). Genes: fadE2 (Sbal_2306): Acyl-CoA dehydrogenase, short-chain specific (EC 1.3.99.2).
- mdh. Site: AAATTAGATCCATGTCACACAT at -46 (score 4.3). Genes: mdh (Sbal_0609): malate dehydrogenase (EC 1.1.1.37).
- mtrF. Site: AATTGTGATGCTCATCATGGCT at -202 (score 4.1). Genes: mtrF (Sbal_1478): decaheme cytochrome c MtrF.
- Shewana3_0734. Site: AAACTTGATCCAGATCACACTT at -127 (score 4.9). Genes: Shewana3_0734 (Sbal_3569): outer membrane porin, putative.
- yfiA-1. Sites: TTTTGTGATTGATTTATTATTA at -222 (score 4.2); CTTCTTGATGGCGGTCACATTT at -144 (score 4.3). Genes: yfiA-1 (Sbal_1239): ribosomal subunit interface protein.
- lipB-lipA. Site: AAATGTGATCTGTCTTACATTT at -74 (score 5.2). Genes: lipB (Sbal_3281): Octanoate-[acyl-carrier-protein]-protein-N-octanoyltransferase; lipA (Sbal_3282): Lipoate synthase.
- phhA-phhB. Site: AAGTGTGAGGGAGTTAACAAAT at -75 (score 4.7). Genes: phhA (Sbal_1484): Phenylalanine-4-hydroxylase (EC 1.14.16.1); phhB (Sbal_1485): Pterin-4-alpha-carbinolamine dehydratase (EC 4.2.1.96).
- SO3090-SO3091-Sbal_2764-SO3093-SO3094-SO3095. Site: AAGTGTGATCTGATTCTAACTT at -148 (score 4.6). Genes: SO3090 (Sbal_2762): MoxR-like ATPase in aerotolerance operon; SO3091 (Sbal_2763): Conserved hypothetical protein; Sbal_2764: hypothetical protein; SO3093 (Sbal_2765): von Willebrand factor type A domain protein; SO3094 (Sbal_2766): TPR domain protein in aerotolerance operon; SO3095 (Sbal_2767): hypothetical protein.

Biological process: Carbon catabolism
Effector: Cyclic 3',5'-AMP
Regulator family: CRP
Regulator locus tag: Sbal_0578
Regulog: Crp - Shewanellaceae
